Organism: Homo sapiens

Steps in order:

1. CDK1 phosphorylates MASTL
At the beginning of mitosis, MASTL (GWL, Greatwall kinase) is activated by phosphorylation at several key sites. Many of these sites, including functionally important threonine residues T194, T207 and T741 (corresponding to Xenopus residues T193, T206 and T748), are proline directed, matching CDK1 consensus sequence, and thus probably phosphorylated by CDK1, as shown by in vitro studies (Yu et al. 2006. Blake-Hodek et al. 2012). Phosphorylation of the serine residue S875 (S883 in Xenopus) is implicated as critical for the mitotic function of MASTL (Vigneron et al. 2011) and likely occurs through autophosphorylation (Blake-Hodek et al. 2012). Other kinases, such as PLK1 (Vigneron et al. 2011) and other MASTL phosphorylation sites may also be involved in mitotic activation of MASTL (Yu et al. 2006, Vigneron et al. 2011, Blake-Hodek et al. 2012). Phosphorylation of the serine residue S102 (S101 in Xenopus) is functionally important but the responsible kinase has not been identified (Blake-Hodek et al. 2012).
Inputs: MASTL + 3 ATP
Outputs: p-T194,T207,T741-MASTL + 3 ADP
Compartment: nucleoplasm
Catalysed by: CCNB1:p-T161-CDK1, cyclin-dependent protein serine/threonine kinase activity (EC 2.7.11.22)
Where:
  p-T194,T207,T741-MASTL: with O-phospho-L-threonine at 194, O-phospho-L-threonine at 207, O-phospho-L-threonine at 741
  CCNB1:p-T161-CDK1 = complex of CCNB1, p-T161-CDK1
  p-T161-CDK1: with O-phospho-L-threonine at 161
Evidence (PubMed): 21444715, 16600872, 22354989
Follows, from another pathway: Dephosphorylation of nuclear Cyclin B1:phospho-Cdc2 (Thr 14, Tyr15) complexes by Cdc25 phosphatases
Followed by: step 3, step 2

2. MASTL (GWL) phosphorylates ARPP19
MASTL (GWL i.e. Greatwall kinase) phosphorylates ARPP19 on serine residue S62 (Gharbi-Ayachi et al. 2010). S62 of human ARPP19 corresponds to serine residue S67 of Xenopus Arpp19, which is phosphorylated by Xenopus Mastl (Mochida et al. 2010).
Inputs: ATP + ARPP19
Outputs: ADP + p-ARPP19
Compartment: nucleoplasm
Catalysed by: p-T194,T207,T741-MASTL, protein serine/threonine kinase activity (EC 2.7.11.-)
Where:
  p-ARPP19: with O-phospho-L-serine at 62
Evidence (PubMed): 21164013, 21164014
Followed by: step 4

3. MASTL phosphorylates ENSA
MASTL (GWL) activates ENSA by phosphorylating it on serine residue S67 (Mochida et al. 2010, Gharbi-Ayachi et al. 2010).
Inputs: ATP + ENSA
Outputs: p-S67-ENSA + ADP
Compartment: nucleoplasm
Catalysed by: p-T194,T207,T741-MASTL, protein serine/threonine kinase activity (EC 2.7.11.-)
Where:
  p-S67-ENSA: with O-phospho-L-serine at 67
Evidence (PubMed): 21164013, 21164014
Followed by: step 4

4. p-S62-ARPP19/p-S67-ENSA binds PP2A-PPP2R2D
ARPP19 and ENSA, activated by MASTL (GWL) mediated phosphorylation, bind and inhibit PP2A complexed with the regulatory subunit PPP2R2D (B55-delta). Inhibition of PP2A-PPP2R2D phosphatase activity allows mitotis entry and mainetance by preventing dephosphorylation of CDK1 mitotic targets (Mochida et al. 2010, Gharbi-Ayachi et al. 2010).
Inputs: PP2A-PPP2R2D + p-S62-ARPP19/p-S67-ENSA
Outputs: p-S62-ARPP19/p-S67-ENSA:PP2A-PPP2R2D
Compartment: nucleoplasm
Where:
  PP2A-PPP2R2D = complex of PP2A-subunit A, PP2A-catalytic subunit C, PPP2R2D
  PP2A-subunit A = any of PPP2R1A, PPP2R1B
  PP2A-catalytic subunit C = any of PPP2CA, PPP2CB
  p-S62-ARPP19/p-S67-ENSA = any of p-ARPP19, p-S67-ENSA
  p-S62-ARPP19/p-S67-ENSA:PP2A-PPP2R2D = complex of PP2A-PPP2R2D, p-S62-ARPP19/p-S67-ENSA
Evidence (PubMed): 21164013, 21164014

Genes (10): ARPP19, CCNB1, CDK1, ENSA, MASTL, PPP2CA, PPP2CB, PPP2R1A, PPP2R1B, PPP2R2D

Pathway: MASTL Facilitates Mitotic Progression
Reactome R-HSA-2465910; GO: regulation of mitotic cell cycle (GO:0007346)

Part of: Mitotic Prophase

The activity of MASTL, also known as the Greatwall kinase (GWL), is necessary for the entry and progression of mitosis. MASTL is activated by phosphorylation of several key residues during mitotic entry. Phosphorylation on the serine residue S875 (S883 in Xenopus), likely through autophosphorylation (Blake-Hodek et al. 2012) appears to be critical (Vigneron et al. 2011). Several other sites, including putative CDK1 targets T194, T207 and T741, contribute to the full activation of MASTL (Yu et al. 2006, Blake-Hodek et al. 2012). Other kinases, such as PLK1 (Vigneron et al. 2011) and other MASTL phosphorylation sites may also be functionally important (Yu et al. 2006, Blake-Hodek et al. 2012).
Activated MASTL phosphorylates ARPP19 and ENSA on serines S62 and S67, respectively, enabling them to bind to and inhibit the phosphatase activity of PP2A complexed with the regulatory subunit PPP2R2D (B55-delta). Inhibition of PP2A-PPP2R2D activity by ARPP19 or ENSA prevents dephosphorylation of CDK1 targets, hence allowing entry and maintenance of mitosis (Mochida et al. 2010, Gharbi-Ayachi et al. 2010, Burgess et al. 2010).
Evidence (PubMed): 20538976, 21444715, 16600872, 22354989, 21164013, 21164014